Category: Class I-like SAM-binding methyltransferase superfamily, RNA methyltransferase RlmE
Organism: Homo sapiens
Source: UniProt family, family

Members (3):
- FTSJ1, FTSJ3, MRM2